Mechanistic diagram of shared roles of CCR1 and CCL19 in COPD and H
Hub genes and common pathogenic mechanisms between COPD and H. pylori infection. Keying Li, et al. J Genet Eng Biotechnol. 2025 Dec;23(4). PMC12681789, F7

Mechanistic diagram of shared roles of CCR1 and CCL19 in COPD and H. pylori infection. In COPD, CCR1 activates chemokine signaling via Gi/o-type G proteins and mediates inflammation through the JAK/STAT3/NF-κB pathway. In H. pylori infection, CCR1 binds its ligand CCL3 to activate the JAK/STAT pathway, promoting pro-inflammatory cytokine secretion and exacerbating tissue damage. CCL19 recruits and directs CCR7-expressing inflammatory cells, facilitating their migration into the lungs in COPD, while in H. pylori infection, it regulates dendritic cell–mediated inflammatory recruitment. Together, CCR1 and CCL19 drive pathological progression in both diseases

Candidate Homo sapiens genes, from OCR of the figure and alias matching: COPD, CCR1, CCL3, CCR7, HP
